SEL1L3
Organism: Homo sapiens
Identifier: Q68CR1
Protein name: Protein sel-1 homolog 3

Regulation collected from pathway and interaction resources:
- AR (Androgen receptor) regulates transcription of SEL1L3 [HTRIdb; PMID 20610535]
- FOXP3 (Forkhead box protein P3) regulates transcription of SEL1L3 [HTRIdb; PMID 20554955]
- Binding partners, no direction known: TUBB3 [HPRD, SPIKE; PMID 16169070]

Intercellular roles and location: intracellular, transmembrane, transmembrane predicted
NetPath pathways: Thymic stromal lymphopoietin (TSLP)